Compound: Tetrabromobisphenol A
KEGG compound C13620
Also called: 3,3',5,5'-Tetrabromobisphenol A

## Properties
* Formula: C15H12Br4O2
* Exact mass: 539.7571
* Mol weight: 543.87

## Reactions
* Tetrabromobisphenol A <=> Tribromobisphenol A + Hydrobromic acid (R06876, EC 1.97.1.-)

## Pathways
* Bisphenol degradation (map00363)
* Microbial metabolism in diverse environments (map01120)

## Cross-references
* CAS: 79-94-7
* PubChem: 586238
* ChEBI: 33217
* PDB-CCD: XDI[PDBj]
* NIKKAJI: J3.530K
